NAB6 (SGD:S000004585)
Organism: Saccharomyces cerevisiae S288C
Type: Gene Ontology causal activity model

Annotated activities:
- NAB6 has mRNA binding [PMID 23222640]
Other statements:
- NAB6 (located in cytoplasm) [PMID 14562095]
- NAB6 (located in cytoplasmic stress granule) [PMID 23222640]
- NAB6 (located in cytoplasmic stress granule) [PMID 26777405]